Decrease, circulating testosterone levels leads to Decrease, androgen receptor activation
Key event relationship 2131, AOP-Wiki
Upstream event: Decrease, circulating testosterone levels
Downstream event: Decrease, androgen receptor activation

Taxa (evidence): mammals (high)
Life stages: During development and at adulthood (high)
Sex: Mixed (high)

Part of:
- Inhibition of 17α-hydrolase/C 10,20-lyase (Cyp17A1) activity leads to birth reproductive defects (cryptorchidism) in male (mammals) (AOP 288)
- Decreased testosterone synthesis leading to short anogenital distance (AGD) in male (mammalian) offspring (AOP 307)
- Decreased testosterone synthesis leading to hypospadias in male (mammalian) offspring (AOP 570)
- Decreased testosterone synthesis leading to increased nipple retention (NR) in male (rodent) offspring (AOP 575)

Description:
This key event relationship links decreased testosterone (T) levels to decreased androgen receptor (AR) activation. T is an endogenous steroid hormone important for, amongst other things, reproductive organ development and growth as well as muscle mass and spermatogenesis (Marks, 2004).T is, together with dihydrotestosterone (DHT), a primary ligand for the AR in mammals (Schuppe et al., 2020). Besides its genomic actions, the AR can also mediate rapid, non-genomic second messenger signaling (Davey & Grossmann, 2016). When T levels are reduced, less substrate is available for the AR, and hence, AR activation is decreased (Gao et al., 2005).

Evidence collection:
This KER is considered canonical knowledge and supporting literature was mainly sourced from key review articles from the open literature.

Biological plausibility:
The biological plausibility for this KER is considered high
AR activation is dependent on ligand binding (though a few cases of ligand-independent AR activation has been shown, see uncertainties and inconsistencies). T is a primary ligand for the AR, and when T levels are decreased there is less substrate for the AR, and hence, AR activation is decreased. In the male, T is primarily synthesized by the testes, and in some target tissues, T is irreversibly metabolized to the more potent metabolite DHT. T and DHT both bind to the AR, but DHT has a higher binding affinity (Gao et al., 2005). The lower binding affinity of T compared to DHT is due to the faster dissociation rate of T from the full-length AR, as T has less effective FXXLF motif binding to AF2 (Askew et al., 2007). Binding of T or DHT has different effects in different tissues. E.g. in the developing male, T is required for development of the internal sex organs (epididymis, vas deferens and the seminal vesicles), whereas DHT is crucial for development of the external sex organs (Keller et al., 1996). In the adult male, androgen action in the reproductive tissues is DHT dependent, whereas action in muscle and bone is DHT independent (Gao et al., 2005). In patients with male androgen deficiency syndrome, clinically low levels of T leads to reduced AR activation (either due to low T or DHT in target tissue), which manifests as both androgen-related symptoms (such as incomplete or delayed sexual development, loss of body hair, small or shrinking testes, low or zero sperm count) as well as anabolic-related symptoms (such as height loss, low trauma fracture, low bone mineral density, reduced muscle bulk and strength, increased body fat). All symptoms can be counteracted by treatment with T, which acts directly on the AR receptor in anabolic tissue (Bhasin et al., 2010). Similarly, removal of the testicles in weanling rats results in a feminized body composition and muscle metabolism, which is reversed by administration of T (Krotkiewski et al., 1980). As this demonstrates, the consequences of low T regarding AR activation will depend on tissue, life stage, species etc.

Empirical evidence:
The empirical evidence for this KER is considered high
Dose concordance
There is a positive dose-response relationship between increasing concentrations of T and AR activation (U.S. EPA., 2023).
Other evidence
- In male patients with androgen deficiency, treatment with T counteracts anabolic (DHT independent) related symptoms such as height loss, low trauma fracture, low bone mineral density, reduced muscle bulk and strength, increased body fat (Bhasin et al., 2010; Katznelson et al., 1996).
- Removal of the testicles in weanling rats result in a feminized body composition and muscle metabolism, which is reversed by administration of T (Krotkiewski et al., 1980).

Uncertainties and inconsistencies:
It should be noted that measurements of circulating total testosterone may not reflect available testosterone due to some testosterone being bound to serum proteins, which may vary. Ligand-independent actions of the AR have also been identified. To what extent and of which biological significance is not well defined (Bennesch & Picard, 2015).

Known modulating factors:
Modulating Factor (MF) | MF Specification | Effect(s) on the KER | Reference(s)
Age | AR expression changes with aging | Tissue-specific alterations in AR activity with aging | (Supakar et al., 1993; Wu et al., 2009)
Genotype | Number of CAG repeats in the first exon of AR | Decreased AR activation with increased number of CAGs | (Chamberlain et al., 1994; Tut et al., 1997)
Male androgen deficiency syndrome | Low circulating testosterone levels due to primary (testicular) or secondary (pituitary-hypothalamic) hypogonadism | Reduced levels of circulating testosterone | (Bhasin et al., 2010)
Castration | Removal of testicles | Reduced levels of circulating testosterone | (Krotkiewski et al., 1980)

Response-response relationship:
There is a positive dose-response relationship between increasing concentrations of T and AR activation (U.S. EPA., 2023). However, there is not enough data, or overview of the data, to define a quantitative linkage in vivo, and such a relationship will differ between biological systems (species, tissue, cell type).

Time scale:
AR and promoter interactions occur within 15 minutes of ligand binding, and RNA polymerase II and coactivator recruitment are then proposed to occur transiently with cycles of approximately 90 minutes (Kang et al., 2002).

Feedback loops:
Androgens can upregulate and downregulate AR expression (Lee & Chang, 2003).

Taxonomic applicability:
Taxonomic applicability
KER-2131 is assessed applicable to mammals, as T and AR activation are known to be related in mammals. It is, however, acknowledged that this KER most likely has a much broader domain of applicability, extending to non-mammalian vertebrates. AOP developers are encouraged to add additional relevant knowledge to expand on the applicability to also include other vertebrates.
Sex applicability
KER-2131 is assessed applicable to both sexes, as T activates AR in both males and females.
Life-stage applicability
KER-2131 is considered applicable to developmental and adult life stages, as T-mediated AR activation is relevant from the AR is expressed.

References:
Askew, E. B., Gampe, R. T., Stanley, T. B., Faggart, J. L., & Wilson, E. M. (2007). Modulation of Androgen Receptor Activation Function 2 by Testosterone and Dihydrotestosterone. Journal of Biological Chemistry, 282(35), 25801–25816. https://doi.org/10.1074/jbc.M703268200
Bennesch, M. A., & Picard, D. (2015). Minireview: Tipping the Balance: Ligand-Independent Activation of Steroid Receptors. Molecular Endocrinology, 29(3), 349–363. https://doi.org/10.1210/me.2014-1315
Bhasin, S., Cunningham, G. R., Hayes, F. J., Matsumoto, A. M., Snyder, P. J., Swerdloff, R. S., & Montori, V. M. (2010). Testosterone Therapy in Men with Androgen Deficiency Syndromes: An Endocrine Society Clinical Practice Guideline. The Journal of Clinical Endocrinology & Metabolism, 95(6), 2536–2559. https://doi.org/10.1210/jc.2009-2354
Davey, R. A., & Grossmann, M. (2016). Androgen Receptor Structure, Function and Biology: From Bench to Bedside. The Clinical Biochemist. Reviews, 37(1), 3–15. http://www.ncbi.nlm.nih.gov/pubmed/27057074
Gao, W., Bohl, C. E., & Dalton, J. T. (2005). Chemistry and Structural Biology of Androgen Receptor. Chemical Reviews, 105(9), 3352–3370. https://doi.org/10.1021/cr020456u
Kang, Z., Pirskanen, A., Jänne, O. A., & Palvimo, J. J. (2002). Involvement of Proteasome in the Dynamic Assembly of the Androgen Receptor Transcription Complex. Journal of Biological Chemistry, 277(50), 48366–48371. https://doi.org/10.1074/jbc.M209074200
Katznelson, L., Finkelstein, J. S., Schoenfeld, D. A., Rosenthal, D. I., Anderson, E. J., & Klibanski, A. (1996). Increase in bone density and lean body mass during testosterone administration in men with acquired hypogonadism. The Journal of Clinical Endocrinology & Metabolism, 81(12), 4358–4365. https://doi.org/10.1210/jcem.81.12.8954042
Keller, E. T., Ershler, W. B., & Chang, Chawnshang. (1996). The androgen receptor: A mediator of diverse responses. Frontiers in Bioscience, 1(4), 59–71. https://doi.org/10.2741/A116
Krotkiewski, M., Kral, J. G., & Karlsson, J. (1980). Effects of castration and testosterone substitution on body composition and muscle metabolism in rats. Acta Physiologica Scandinavica, 109(3), 233–237. https://doi.org/10.1111/j.1748-1716.1980.tb06592.x
Lee, D. K., & Chang, C. (2003). Expression and Degradation of Androgen Receptor: Mechanism and Clinical Implication. The Journal of Clinical Endocrinology & Metabolism, 88(9), 4043–4054. https://doi.org/10.1210/jc.2003-030261
Marks, L. S. (2004). 5alpha-reductase: history and clinical importance. Reviews in Urology, 6 Suppl 9(Suppl 9), S11-21. http://www.ncbi.nlm.nih.gov/pubmed/16985920
Schuppe, E. R., Miles, M. C., and Fuxjager, M. J. (2020). Evolution of the androgen receptor: Perspectives from human health to dancing birds. Mol. Cell. Endocrinol. 499, 110577. doi:10.1016/J.MCE.2019.110577.
U.S. EPA. (2023). ToxCast & Tox21 AR agonism of testosterone. Retrieved from Https://Www.Epa.Gov/Chemical-Research/Toxicity-Forecaster-Toxcasttm-Data June 23, 2023. Data Released October 2018.